Text mining of the figure suggests these Homo sapiens genes: SLC13A5, CIC, ACLY, MTOR
Text mining of the figure suggests these Mus musculus genes: pk, Slc13a5, Cic, Acly, Mtor

Caption: Schematic illustration of the cytosolic citrate balance and function. Citrate is synthesized in the mitochondria through the TCA cycle and transported to the cytosol via CIC (SLC25A1). Another source of cytosolic citrate is from extracellular spaces imported by SLC13A5/NaCT. Functionally, cytosolic citrate can (1) serve as a precursor for acetyl-CoA and play a key role in lipogenesis and histone acetylation; (2) suppress the glycolysis pathway via the inhibition of PFK1, PFK2, and PK, and (3) increase the ATP/ADP ratio and repress the AMPK signaling, affecting the cell proliferation. The schematic figures were created using BioRender (biorender.com, accessed on 4 October 2021).
Paper: Molecular Mechanisms of the SLC13A5 Gene Transcription. Zhihui Li, et al. Metabolites. 2021 Oct;11(10):706. PMC8537064, F1
Pathway figure: Molecular Mechanisms of the SLC13A5 Gene Transcription
